Tea
Homo sapiens, Comparative Toxicogenomics Database, MeSH D013662

Tea results in increased activity of protein:
- CAT, GPX1 (PMID 18382860)

Tea results in decreased expression of protein:
- CRP (PMID 19963031)

Tea results in increased expression of mRNA:
- TP53 (PMID 26800624)

Interactions in context:
- [Tea co-treated with Bleomycin] results in increased expression of BCL2 mRNA (PMID 26800624)
- [Tea co-treated with Bleomycin] results in increased expression of CASP3 mRNA (PMID 26800624)
- [Tea co-treated with Bleomycin] results in increased expression of CASP8 mRNA (PMID 26800624)
- [Tea co-treated with Bleomycin] results in increased expression of CASP9 mRNA (PMID 26800624)
- Bleomycin promotes the reaction [Tea results in increased expression of TP53 mRNA] (PMID 26800624)
- Tea promotes the reaction [Bleomycin results in increased expression of TP53 mRNA] (PMID 26800624)

Effects on cell and tissue processes:
- Bleomycin promotes the reaction [Tea results in increased apoptotic process], in Cervix Uteri, Cell Line, Tumor (PMID 26800624)
- Tea promotes the reaction [Bleomycin results in increased apoptotic process], in Cervix Uteri, Cell Line, Tumor (PMID 26800624)
- Tea results in increased apoptotic process, in Cervix Uteri, Cell Line, Tumor (PMID 26800624)
- Bleomycin inhibits the reaction [Tea results in decreased reactive oxygen species biosynthetic process], in Cervix Uteri, Cell Line, Tumor (PMID 26800624)
- Tea inhibits the reaction [Bleomycin results in increased reactive oxygen species biosynthetic process], in Cervix Uteri, Cell Line, Tumor (PMID 26800624)
- Tea results in decreased reactive oxygen species biosynthetic process, in Cervix Uteri, Cell Line, Tumor (PMID 26800624)
